Postulated metabolic pathway for 1,2,4-trichlorobenzene after intraperitoneal administration to rats (according to Kato et al. (1993) and Bakke et al. (1992))
Trichlorobenzene (all isomers). Andrea Hartwig, et al. MAK Collect Occup Health Saf. 2025 Jun 30;10(2). PMC12462665, F2

Possible Mus musculus genes, matched automatically to the figure's text: ci, gs, Gs
